Type: protein
Organism: Homo sapiens

Targets:
- [this protein] up-regulates the activity of GNA15 by binding. PMID 35302493
- [this protein] up-regulates the activity of GNAI1 by binding. PMID 35302493, PMID 31160049
- [this protein] up-regulates the activity of GNAI2 by binding. PMID 35302493
- [this protein] up-regulates the activity of GNAI3 by binding. PMID 31160049
- [this protein] up-regulates the activity of GNAO1 by binding. PMID 31160049, PMID 37742189, PMID 35302493
- [this protein] up-regulates the activity of GNAZ by binding. PMID 31160049, PMID 35302493

Regulator: OPRK1
Identifier: P41145
Protein name: Kappa-type opioid receptor